CMP-3-deoxy-D-manno-octulosonate biosynthesis in Maricaulis maris (strain MCS10) (Caulobacter maris)

Class: Nucleotide-sugar biosynthesis

Sub-pathway: CMP-3-deoxy-D-manno-octulosonate from 3-deoxy-D-manno-octulosonate and CTP
Step 1 of 1: 3-deoxy-manno-octulosonate cytidylyltransferase, gene kdsB (Mmar10_0363), UniProt Q0AST1, EC 2.7.7.38
  3-deoxy-alpha-D-manno-oct-2-ulosonate + CTP = CMP-3-deoxy-beta-D-manno-octulosonate + diphosphate [RHEA:23448]
  Location: Cytoplasm
  Evidence for the pathway: by sequence model
